3alpha,7alpha,12alpha-Trihydroxy-5beta-24-oxocholestanoyl-CoA (cpd03248) in ModelSEED biochemistry

formula C48H74N7O21P3S, charge -4, mass 1210.0; SMILES CC(C(=O)CC[C@@H](C)[C@H]1CC[C@H]2[C@@H]3[C@H](O)C[C@@H]4C[C@H](O)CC[C@]4(C)[C@H]3C[C@H](O)[C@]12C)C(=O)SCCNC(=O)CCNC(=O)[C@H](O)C(C)(C)COP(=O)([O-])OP(=O)([O-])OC[C@H]1O[C@@H](n2cnc3c(N)ncnc32)[C@H](O)[C@@H]1OP(=O)([O-])[O-]; InChIKey AWLXQJGPNLCTLM-YFXOTMPNSA-J

Synonyms: 24-keto,(25R)-trihydroxycholestanoyl-CoA; 3'-phosphonatoadenosine 5'-{3-[(3R)-3-hydroxy-2,2-dimethyl-4-oxo-4-{[3-oxo-3-({2-[(3alpha,7alpha,12alpha-trihydroxy-24-oxo-5beta-cholestan-26-oyl)sulfanyl]ethyl}amino)propyl]amino}butyl] diphosphate}; 3-alpha,7-alpha,12-alpha-trihydroxy-24-oxo-5-beta-cholestanoyl CoA; 3alpha,7alpha,12alpha-Trihydroxy-24-oxo-5beta-cholestanoyl-CoA; 3alpha,7alpha,12alpha-trihydroxy-24-oxo-5-beta-cholestanoyl CoA; 3alpha,7alpha,12alpha-trihydroxy-24-oxo-5beta-cholestan-26-oyl-CoA; 3alpha,7alpha,12alpha-trihydroxy-24-oxo-5beta-cholestan-26-oyl-CoA tetraanion; 3alpha,7alpha,12alpha-trihydroxy-24-oxo-5beta-cholestan-26-oyl-coenzyme A(4-)

KEGG C05467; MetaCyc CPD-7257; ChEBI 58507; BiGG cholcoaone

Formed in:
- Propionyl-CoA + Choloyl-CoA <=> CoA + 3alpha,7alpha,12alpha-Trihydroxy-5beta-24-oxocholestanoyl-CoA (rxn02639, EC 2.3.1.176)
- NAD + 3alpha,7alpha,12alpha,24-Tetrahydroxy-5beta-cholestanoyl-CoA <=> NADH + H+ + 3alpha,7alpha,12alpha-Trihydroxy-5beta-24-oxocholestanoyl-CoA (rxn03289, EC 1.1.1.35)
- NAD + (24R,25R)-3alpha,7alpha,12alpha,24-Tetrahydroxy-5beta-cholestan-26- oyl-CoA <=> NADH + H+ + 3alpha,7alpha,12alpha-Trihydroxy-5beta-24-oxocholestanoyl-CoA (rxn15495, EC 1.1.1.35)
- NAD + (24R)-hydroxy,(25R)-trihydroxycholestanoyl-CoA <=> NADH + H+ + 3alpha,7alpha,12alpha-Trihydroxy-5beta-24-oxocholestanoyl-CoA (rxn25844)
- Propionyl-CoA + 3-alpha,7-alpha,12-alpha-trihydroxy-5-beta-cholanoyl-CoA <=> CoA + 3alpha,7alpha,12alpha-Trihydroxy-5beta-24-oxocholestanoyl-CoA (rxn27505, EC 2.3.1.176)